3-Amino-4,7-dihydroxycoumarin
KEGG compound C12468

Properties:
  Formula: C9H7NO4
  Exact mass: 193.0375
  Mol weight: 193.16

Reactions:
  2-Hydroxy-beta-keto-L-tyrosyl-[pcp] <=> 3-Amino-4,7-dihydroxycoumarin (R06765)
  3-Amino-4,7-dihydroxycoumarin <=> 3-Amino-4,7-dihydroxy-8-chlorocoumarin (R06766)
  3-Methylpyrrole-2,4-dicarboxylic acid + 3-Amino-4,7-dihydroxycoumarin + ATP <=> 5-[[(4,7-Dihydroxy-2-oxo-2H-1-benzopyran-3-yl)amino]carbonyl]-4-methyl-1H-pyrrole-3-carboxylate + AMP + Diphosphate (R06777)
  5-[[(4,7-Dihydroxy-2-oxo-2H-1-benzopyran-3-yl)amino]carbonyl]-4-methyl-1H-pyrrole-3-carboxylate + 3-Amino-4,7-dihydroxycoumarin + ATP + 2 S-Adenosyl-L-methionine <=> Coumermic acid + AMP + Diphosphate + 2 S-Adenosyl-L-homocysteine (R06778)
  ATP + 3-Dimethylallyl-4-hydroxybenzoate + 3-Amino-4,7-dihydroxycoumarin <=> AMP + Diphosphate + 8-Demethylnovobiocic acid (R10453, EC 6.3.1.15)

Pathways:
  Novobiocin biosynthesis (map00401)
  Metabolic pathways (map01100)
  Biosynthesis of secondary metabolites (map01110)

Cross-references:
  PubChem: 582858
  ChEBI: 31107
  J-GLOBAL: J1.954.713B
